Curated chemical-gene interactions, Comparative Toxicogenomics Database
Organism: Homo sapiens

The compound results in increased expression of mRNA:
- ARHGAP21, BCL2L1, CA12, CD68, GLS2, GSTA4, IL24, NRG1, SLC35D1, TGFA, USP6, USP7 (PMID 17720352)
- ADM, AKR1C3, AQP9, ATF3, CHAC1, CITED2, DUSP1, FADS3, FTL, JMY, NCF2 (PMID 38630284)
- ATF4, DDIT3, XBP1 (PMID 23221991)
- CYP1A1, NQO1 (PMID 24161444)
- TUG1 (PMID 37864286)

The compound results in decreased expression of mRNA:
- AQP3, CCDC88C, CLCA4, DHRS11, GPR141, MYB, NAA80, P2RY2, PIGR, PPP1R12B, RAPGEFL1, RFXAP, SLC2A1, SREBF1, THBS2, ZMYM3 (PMID 38630284)
- BMP1, CAV2, IRF5, MAP4K1, PCDH1, RAB7A, SLC15A4 (PMID 17720352)
- CD36, LPL, PPARG (PMID 23221991)
- FAS (PMID 29864498)

The compound results in increased expression of protein:
- BIRC5, MMP9 (PMID 32474354)
- AS3MT (PMID 36399430)
- ATF3 (PMID 38630284)

The compound analog results in increased expression of protein:
- CASP2, GADD45A (PMID 23994116)

The compound analog results in increased activity of protein:
- CASP3 (PMID 23994116)

The compound results in increased activity of protein:
- CASP3 (PMID 19465042)

The compound results in increased cleavage of protein:
- CASP3 (PMID 38630284)

The compound results in decreased methylation of promoter alternative form:
- CDKN2A (PMID 23073540)

The compound results in increased phosphorylation of protein:
- MLKL (PMID 38630284)

The compound results in increased expression of mRNA alternative form:
- XBP1 (PMID 23221991)

Interactions in context:
- ABCC1 protein modified form affects the transport of the compound (PMID 29752257)
- ABCC1 protein results in decreased susceptibility to the compound (PMID 29752257)
- ABCC1 protein results in increased transport of the compound (PMID 29752257)
- ABCC4 gene SNP affects the export of the compound (PMID 27659809)
- ABCC4 promotes the reaction [[Arsenic Trioxide co-treated with Torsemide] results in increased abundance of the compound] (PMID 37172335)
- ABCC4 protein results in increased export of the compound (PMID 24870404, 27659809)
- ABCC4 protein results in increased transport of the compound (PMID 25752797)
- AHR mutant form inhibits the reaction [the compound results in increased expression of CYP1A1 protein] (PMID 24161444)
- the compound results in decreased expression of and affects the localization of AHR protein (PMID 24161444)
- [Arsenic results in increased abundance of the compound] which affects the expression of AIRE mRNA (PMID 28793237)
- [arsenite co-treated with arsenic acid co-treated with the compound co-treated with arsenobetaine] results in decreased expression of AKT1 mRNA (PMID 39798443)
- [sodium arsenite co-treated with monomethylarsonic acid co-treated with the compound] affects the expression of AKT1 mRNA (PMID 23192986)
- [Arsenic results in increased abundance of the compound] which affects the secretion of ALB protein (PMID 36754906)
- the compound results in increased cleavage of and affects the secretion of APP protein mutant form (PMID 21440049)
- the compound results in increased expression of and affects the localization of APP protein mutant form (PMID 21440049)
- [AS3MT gene polymorphism affects the metabolism of Arsenic] which affects the abundance of the compound (PMID 32650499)
- [AS3MT gene polymorphism affects the susceptibility to Arsenic] which results in increased abundance of the compound (PMID 24845704)
- [AS3MT protein polymorphism results in increased metabolism of arsenite] which results in increased chemical synthesis of the compound (PMID 22868225)
- [AS3MT protein polymorphism results in increased metabolism of monomethylarsonic acid] which results in increased chemical synthesis of the compound (PMID 22868225)
- [AS3MT protein results in increased metabolism of arsenite] which results in increased chemical synthesis of the compound (PMID 22868225)
- [AS3MT protein results in increased metabolism of monomethylarsonic acid] which results in increased chemical synthesis of the compound (PMID 22868225)
- [sodium arsenite results in increased abundance of the compound] which results in increased expression of AS3MT protein (PMID 39746780)
- [arsenite co-treated with arsenic acid co-treated with the compound co-treated with arsenobetaine] results in increased expression of BAX mRNA (PMID 39798443)
- [arsenite co-treated with arsenic acid co-treated with the compound co-treated with arsenobetaine] results in decreased expression of BCL2 mRNA (PMID 39798443)
- [Arsenic results in increased abundance of the compound] which affects the expression of C7 mRNA (PMID 28793237)
- [Arsenic results in increased abundance of the compound] which affects the expression of C9 mRNA (PMID 28793237)
- [arsenite co-treated with arsenic acid co-treated with the compound co-treated with arsenobetaine] results in increased expression of CASP3 mRNA (PMID 39798443)
- [sodium arsenite co-treated with monomethylarsonic acid co-treated with the compound] affects the expression of CASP3 mRNA (PMID 23192986)
- CASP6 protein binds to the compound analog (PMID 21912678)
- [arsenite co-treated with arsenic acid co-treated with the compound co-treated with arsenobetaine] results in increased expression of CASP9 mRNA (PMID 39798443)
- [arsenite co-treated with arsenic acid co-treated with the compound co-treated with arsenobetaine] results in decreased activity of CAT protein (PMID 39798443)
- [Arsenic results in increased abundance of the compound] which affects the expression of CCL26 mRNA (PMID 28793237)
- [Arsenic results in increased abundance of the compound] which affects the expression of CD1A mRNA (PMID 28793237)
- [sodium arsenite co-treated with monomethylarsonic acid co-treated with the compound] affects the expression of CDKN1A mRNA (PMID 23192986)
- [Arsenic results in increased abundance of the compound] which affects the expression of CEACAM6 mRNA (PMID 28793237)
- [Arsenic results in increased abundance of the compound] which affects the expression of CTSG mRNA (PMID 28793237)
- the compound promotes the reaction [Tetrachlorodibenzodioxin results in increased expression of and results in increased activity of CYP1A1 protein] (PMID 24161444)
- the compound promotes the reaction [Tetrachlorodibenzodioxin results in increased expression of CYP1A1 mRNA] (PMID 24161444)
- the compound results in increased expression of and results in increased activity of CYP1A1 protein (PMID 24161444)
- [sodium arsenite co-treated with monomethylarsonic acid co-treated with the compound] affects the expression of DDB2 mRNA (PMID 23192986)
- [Arsenic results in increased abundance of the compound] which affects the expression of EGR1 mRNA (PMID 28793237)
- [sodium arsenite co-treated with monomethylarsonic acid co-treated with the compound] affects the expression of EGR1 mRNA (PMID 23192986)
- [sodium arsenite co-treated with monomethylarsonic acid co-treated with the compound] affects the expression of ESR1 mRNA (PMID 23192986)
- [sodium arsenite co-treated with monomethylarsonic acid co-treated with the compound] affects the expression of FKBP5 mRNA (PMID 23192986)
- [sodium arsenite co-treated with monomethylarsonic acid co-treated with the compound] affects the expression of FOS mRNA (PMID 23192986)
- [the compound results in increased abundance of Arsenic] which results in increased expression of GCLC protein (PMID 33434570)
- [the compound results in increased abundance of Arsenic] which results in increased expression of GCLM protein (PMID 33434570)
- [Arsenic results in increased abundance of the compound] which affects the secretion of GOT1 protein (PMID 36754906)
- [Arsenic results in increased abundance of the compound] which affects the expression of GP1BB mRNA (PMID 28793237)
- [Arsenic results in increased abundance of the compound] which affects the secretion of GPT protein (PMID 36754906)
- [the compound results in increased abundance of Arsenic] which results in increased expression of GSR protein (PMID 33434570)
- [GSTM1 gene polymorphism affects the metabolism of Arsenic] which affects the abundance of the compound (PMID 32650499)
- [GSTO2 gene polymorphism affects the metabolism of Arsenic] which affects the abundance of the compound (PMID 32650499)
- GSTT1 gene affects the susceptibility to the compound (PMID 17431481)
- [GSTT1 gene polymorphism affects the metabolism of Arsenic] which affects the abundance of the compound (PMID 32650499)
- GSTT1 protein affects the metabolism of the compound (PMID 17431481)
- [sodium arsenite co-treated with monomethylarsonic acid co-treated with the compound] affects the expression of HMOX1 mRNA (PMID 23192986)
- [Arsenic results in increased abundance of the compound] which affects the expression of ICAM5 mRNA (PMID 28793237)
- [Arsenic results in increased abundance of the compound] which affects the expression of IL17A mRNA (PMID 28793237)
- [Arsenic results in increased abundance of the compound] which affects the expression of IL18RAP mRNA (PMID 28793237)
- [sodium arsenite co-treated with monomethylarsonic acid co-treated with the compound] affects the expression of JUN mRNA (PMID 23192986)
- [sodium arsenite co-treated with monomethylarsonic acid co-treated with the compound] affects the expression of LGALS8 mRNA (PMID 23192986)
- [sodium arsenite co-treated with monomethylarsonic acid co-treated with the compound] affects the expression of MAPK1 mRNA (PMID 23192986)
- [sodium arsenite co-treated with monomethylarsonic acid co-treated with the compound] affects the expression of MDM2 mRNA (PMID 23192986)
- [sodium arsenite co-treated with monomethylarsonic acid co-treated with the compound] affects the expression of MT1E mRNA (PMID 23192986)
- [arsenite co-treated with arsenic acid co-treated with the compound co-treated with arsenobetaine] results in decreased expression of MTOR mRNA (PMID 39798443)
- [MTR gene SNP affects the susceptibility to Arsenic] which affects the abundance of the compound (PMID 28889078)
- [sodium arsenite co-treated with monomethylarsonic acid co-treated with the compound] affects the expression of MYC mRNA (PMID 23192986)
- [the compound results in increased abundance of Arsenic] which results in increased expression of and affects the localization of NFE2L2 protein (PMID 33434570)
- [the compound results in increased abundance of Arsenic] which results in increased expression of NFE2L2 protein (PMID 33434570)
- the compound results in increased expression of and affects the localization of NFE2L2 protein (PMID 24161444)
- NFE2L2 mutant form inhibits the reaction [the compound results in increased expression of NQO1 protein] (PMID 24161444)
- [sodium arsenite co-treated with monomethylarsonic acid co-treated with the compound] affects the expression of NFKB1 mRNA (PMID 23192986)
- [Arsenic results in increased abundance of the compound] which affects the expression of NOD2 mRNA (PMID 28793237)
- the compound promotes the reaction [sulforaphane results in increased expression of and results in increased activity of NQO1 protein] (PMID 24161444)
- the compound promotes the reaction [sulforaphane results in increased expression of NQO1 mRNA] (PMID 24161444)
- the compound promotes the reaction [Tetrachlorodibenzodioxin results in increased expression of and results in increased activity of NQO1 protein] (PMID 24161444)
- the compound promotes the reaction [Tetrachlorodibenzodioxin results in increased expression of NQO1 mRNA] (PMID 24161444)
- the compound results in increased expression of and results in increased activity of NQO1 protein (PMID 24161444)
- [arsenite co-treated with arsenic acid co-treated with the compound co-treated with arsenobetaine] results in decreased expression of PIK3CA mRNA (PMID 39798443)
- [Arsenic results in increased abundance of the compound] which affects the expression of PLAU mRNA (PMID 28793237)
- [Arsenic results in increased abundance of the compound] which affects the expression of PPARG mRNA (PMID 28793237)
- [sodium arsenite co-treated with monomethylarsonic acid co-treated with the compound] affects the expression of RAF1 mRNA (PMID 23192986)
- [sodium arsenite co-treated with monomethylarsonic acid co-treated with the compound] affects the expression of RELA mRNA (PMID 23192986)
- [Arsenic results in increased abundance of the compound] which affects the expression of SERPING1 mRNA (PMID 28793237)
- SLCO1B1 gene SNP results in increased abundance of the compound (PMID 23970802)
- [sodium arsenite co-treated with monomethylarsonic acid co-treated with the compound] affects the expression of SRC mRNA (PMID 23192986)
- [sodium arsenite co-treated with monomethylarsonic acid co-treated with the compound] affects the expression of STAT3 mRNA (PMID 23192986)
- [sodium arsenite co-treated with monomethylarsonic acid co-treated with the compound] affects the expression of TGFB1 mRNA (PMID 23192986)
- [sodium arsenite co-treated with monomethylarsonic acid co-treated with the compound] affects the expression of THBD mRNA (PMID 23192986)
- [Arsenic results in increased abundance of the compound] which affects the expression of THY1 mRNA (PMID 28793237)
- [Arsenic results in increased abundance of the compound] which affects the expression of TNFSF11 mRNA (PMID 28793237)
- [sodium arsenite co-treated with monomethylarsonic acid co-treated with the compound] affects the expression of TP53 mRNA (PMID 23192986)
- [sodium arsenite co-treated with monomethylarsonic acid co-treated with the compound] affects the expression of TXN mRNA (PMID 23192986)
- [sodium arsenite co-treated with monomethylarsonic acid co-treated with the compound] affects the expression of TXNRD1 mRNA (PMID 23192986)
- [sodium arsenite co-treated with monomethylarsonic acid co-treated with the compound] affects the expression of WNT1 mRNA (PMID 23192986)

Effects on cell and tissue processes:
- [arsenite co-treated with arsenic acid co-treated with the compound co-treated with arsenobetaine] results in decreased catalase activity, in Caco-2 Cells (PMID 39798443)
- [[arsenite co-treated with arsenic acid co-treated with the compound co-treated with arsenobetaine] results in decreased catalase activity] which results in decreased activity of CAT protein, in Caco-2 Cells (PMID 39798443)
- the compound analog results in increased cell death, in Urothelium, Cell Line, Transformed (PMID 23994116)
- the compound analog results in decreased cell population proliferation, in Urothelium, Cell Line, Transformed (PMID 23994116)
- [arsenite co-treated with arsenic acid co-treated with the compound co-treated with arsenobetaine] results in decreased cellular metabolic process, in Caco-2 Cells (PMID 39798443)
- [[Proanthocyanidins affects cellular response to arsenic-containing substance] which affects the metabolism of Arsenic Trioxide] which results in increased abundance of the compound, in Hepatocytes, Cell Line (PMID 31355259)
- the compound analog promotes the reaction [Hydrogen Peroxide results in increased cellular response to DNA damage stimulus], in Urothelium, Cell Line, Transformed (PMID 23994116)
- the compound results in increased cellular response to DNA damage stimulus, in Pulmonary Alveoli, Cell Line (PMID 7843116)
- [sodium arsenite co-treated with monomethylarsonic acid co-treated with the compound] affects cellular response to DNA damage stimulus, in Urinary Bladder, Epithelial Cells, Cells, Cultured (PMID 23192986)
- [[AS3MT gene polymorphism affects the susceptibility to Arsenic] which affects detoxification of arsenic-containing substance] which affects the abundance of the compound, in Urine (PMID 24845704)
- the compound results in decreased glomerular filtration, in Kidney (PMID 25438247)
- the compound affects glutathione metabolic process, in Epithelial Cells, Cell Line, Tumor (PMID 32474354)
- [the compound affects glutathione metabolic process] which results in decreased abundance of the compound, in Epithelial Cells, Cell Line, Tumor (PMID 32474354)
- monoisoamyl-2,3-dimercaptosuccinate inhibits the reaction [[the compound affects glutathione metabolic process] which results in decreased abundance of Glutathione], in Epithelial Cells, Cell Line, Tumor (PMID 32474354)
- [arsenite co-treated with arsenic acid co-treated with the compound co-treated with arsenobetaine] results in decreased glutathione peroxidase activity, in Caco-2 Cells (PMID 39798443)
- [sodium arsenite co-treated with monomethylarsonic acid co-treated with the compound] affects immune response, in Urinary Bladder, Epithelial Cells, Cells, Cultured (PMID 23192986)
- [arsenite co-treated with arsenic acid co-treated with the compound co-treated with arsenobetaine] results in increased lactate dehydrogenase activity, in Caco-2 Cells, Extracellular Fluid (PMID 39798443)
- [arsenite co-treated with arsenic acid co-treated with the compound co-treated with arsenobetaine] results in increased lipid oxidation, in Caco-2 Cells (PMID 39798443)
- [[arsenite co-treated with arsenic acid co-treated with the compound co-treated with arsenobetaine] results in increased lipid oxidation] which results in increased abundance of Malondialdehyde, in Caco-2 Cells (PMID 39798443)
- [sodium arsenite co-treated with monomethylarsonic acid co-treated with the compound] affects protein folding, in Urinary Bladder, Epithelial Cells, Cells, Cultured (PMID 23192986)
- the compound analog inhibits the reaction [Hydrogen Peroxide results in increased protein poly-ADP-ribosylation], in Urothelium, Cell Line, Transformed (PMID 23994116)
- the compound results in increased reactive oxygen species biosynthetic process, in Hep G2 Cells (PMID 24161444)
- the compound affects reactive oxygen species metabolic process, in Epithelial Cells, Cell Line, Tumor, Intracellular Space (PMID 32474354)
- [the compound affects reactive oxygen species metabolic process] which results in increased abundance of Reactive Oxygen Species, in Epithelial Cells, Cell Line, Tumor, Intracellular Space (PMID 32474354)
- [the compound results in increased reactive oxygen species metabolic process] which results in increased abundance of Reactive Oxygen Species, in Urinary Bladder, Epithelial Cells, Cell Line, Transformed (PMID 38630284)
- monoisoamyl-2,3-dimercaptosuccinate inhibits the reaction [[the compound affects reactive oxygen species metabolic process] which results in increased abundance of Reactive Oxygen Species], in Epithelial Cells, Cell Line, Tumor, Intracellular Space (PMID 32474354)
- the compound analog results in increased regulation of cell cycle, in Urothelium, Cell Line, Transformed (PMID 23994116)
- [sodium arsenite co-treated with monomethylarsonic acid co-treated with the compound] affects regulation of cell growth, in Urinary Bladder, Epithelial Cells, Cells, Cultured (PMID 23192986)
- [Arsenic Trioxide results in increased response to arsenic-containing substance] which results in increased abundance of the compound, in Urine (PMID 36399430)
- [sodium arsenite co-treated with monomethylarsonic acid co-treated with the compound] affects response to oxidative stress, in Urinary Bladder, Epithelial Cells, Cells, Cultured (PMID 23192986)
- [arsenite co-treated with arsenic acid co-treated with the compound co-treated with arsenobetaine] results in decreased superoxide dismutase activity, in Caco-2 Cells (PMID 39798443)
- the compound results in increased wound healing, spreading of cells, in Epithelial Cells, Cell Line, Tumor (PMID 32474354)

Compound: Cacodylic Acid (MeSH D002101)
